Wnt signaling pathway (part 3 of 3)
Source: PANTHER, through Pathway Commons. Organism: Homo sapiens.
The pairs below are inferred automatically from reactions and complexes. Any citations are for those, not for the pair itself.

Relations between its molecules:
- Found in complexes with one another: FZD10, WNT11 [PMID 14734786].
- Found in complexes with one another: FZD10, WNT16 [PMID 14734786].
- Found in complexes with one another: FZD10, WNT2 [PMID 14734786].
- Found in complexes with one another: FZD10, WNT2B [PMID 14734786].
- Found in complexes with one another: FZD10, WNT3 [PMID 14734786].
- Found in complexes with one another: FZD10, WNT3A [PMID 14734786].
- Found in complexes with one another: FSTL1, FZD2.
- Found in complexes with one another: FZD2, WNT1 [PMID 14734786].
- Found in complexes with one another: FZD2, WNT10B [PMID 14734786].
- Found in complexes with one another: FZD2, WNT11 [PMID 14734786].
- Found in complexes with one another: FZD2, WNT16 [PMID 14734786].
- Found in complexes with one another: FZD2, WNT2 [PMID 14734786].
- Found in complexes with one another: FZD2, WNT2B [PMID 14734786].
- Found in complexes with one another: FZD2, WNT3 [PMID 14734786].
- Found in complexes with one another: FZD2, WNT3A [PMID 14734786].
- Found in complexes with one another: FZD2, WNT4 [PMID 14734786].
- Found in complexes with one another: FZD2, WNT5A [PMID 14734786].
- Found in complexes with one another: FZD2, WNT5B [PMID 14734786].
- Found in complexes with one another: FZD2, WNT6 [PMID 14734786].
- Found in complexes with one another: FZD2, WNT7A [PMID 14734786].
- Found in complexes with one another: FZD2, WNT7B [PMID 14734786].
- Found in complexes with one another: FZD2, WNT8A [PMID 14734786].
- Found in complexes with one another: FZD2, WNT8B [PMID 14734786].
- Found in complexes with one another: FZD2, WNT9A [PMID 14734786].
- Found in complexes with one another: FZD2, WNT9B [PMID 14734786].
- Found in complexes with one another: FSTL1, FZD3.
- Found in complexes with one another: FZD3, WNT1 [PMID 14734786].
- Found in complexes with one another: FZD3, WNT10A [PMID 14734786].
- Found in complexes with one another: FZD3, WNT11 [PMID 14734786].
- Found in complexes with one another: FZD3, WNT16 [PMID 14734786].
- Found in complexes with one another: FZD3, WNT2 [PMID 14734786].
- Found in complexes with one another: FZD3, WNT2B [PMID 14734786].
- Found in complexes with one another: FZD3, WNT3 [PMID 14734786].
- Found in complexes with one another: FZD3, WNT3A [PMID 14734786].
- Found in complexes with one another: FZD3, WNT4 [PMID 14734786].
- Found in complexes with one another: FZD3, WNT5A [PMID 14734786].
- Found in complexes with one another: FZD3, WNT5B [PMID 14734786].
- Found in complexes with one another: FZD3, WNT6 [PMID 14734786].
- Found in complexes with one another: FZD3, WNT7A [PMID 14734786].
- Found in complexes with one another: FZD3, WNT7B [PMID 14734786].
- Found in complexes with one another: FZD3, WNT8A [PMID 14734786].
- Found in complexes with one another: FZD3, WNT8B [PMID 14734786].
- Found in complexes with one another: FZD3, WNT9A [PMID 14734786].
- Found in complexes with one another: FZD3, WNT9B [PMID 14734786].
- Found in complexes with one another: FSTL1, FZD4.
- Found in complexes with one another: FZD4, WNT1 [PMID 14734786].
- Found in complexes with one another: FZD4, WNT10A [PMID 14734786].
- Found in complexes with one another: FZD4, WNT10B [PMID 14734786].
- Found in complexes with one another: FZD4, WNT16 [PMID 14734786].
- Found in complexes with one another: FZD4, WNT2 [PMID 14734786].
- Found in complexes with one another: FZD4, WNT2B [PMID 14734786].
- Found in complexes with one another: FZD4, WNT3 [PMID 14734786].
- Found in complexes with one another: FZD4, WNT3A [PMID 14734786].
- Found in complexes with one another: FZD4, WNT4 [PMID 14734786].
- Found in complexes with one another: FZD4, WNT5A [PMID 14734786].
- Found in complexes with one another: FZD4, WNT5B [PMID 14734786].
- Found in complexes with one another: FZD4, WNT6 [PMID 14734786].
- Found in complexes with one another: FZD4, WNT7A [PMID 14734786].
- Found in complexes with one another: FZD4, WNT7B [PMID 14734786].
- Found in complexes with one another: FZD4, WNT8A [PMID 14734786].
- Found in complexes with one another: FZD4, WNT8B [PMID 14734786].
- Found in complexes with one another: FZD4, WNT9A [PMID 14734786].
- Found in complexes with one another: FZD4, WNT9B [PMID 14734786].
- Found in complexes with one another: FSTL1, FZD5.
- Found in complexes with one another: FZD5, WNT1 [PMID 14734786].
- Found in complexes with one another: FZD5, WNT10A [PMID 14734786].
- Found in complexes with one another: FZD5, WNT10B [PMID 14734786].
- Found in complexes with one another: FZD5, WNT11 [PMID 14734786].
- Found in complexes with one another: FZD5, WNT2 [PMID 14734786].
- Found in complexes with one another: FZD5, WNT2B [PMID 14734786].
- Found in complexes with one another: FZD5, WNT3 [PMID 14734786].
- Found in complexes with one another: FZD5, WNT3A [PMID 14734786].
- Found in complexes with one another: FZD5, WNT4 [PMID 14734786].
- Found in complexes with one another: FZD5, WNT5A [PMID 14734786].
- Found in complexes with one another: FZD5, WNT5B [PMID 14734786].
- Found in complexes with one another: FZD5, WNT6 [PMID 14734786].
- Found in complexes with one another: FZD5, WNT7A [PMID 14734786].
- Found in complexes with one another: FZD5, WNT7B [PMID 14734786].
- Found in complexes with one another: FZD5, WNT8A [PMID 14734786].
- Found in complexes with one another: FZD5, WNT8B [PMID 14734786].
- Found in complexes with one another: FZD5, WNT9A [PMID 14734786].
- Found in complexes with one another: FZD5, WNT9B [PMID 14734786].
- Found in complexes with one another: FSTL1, FZD6.
- Found in complexes with one another: FZD6, WNT1 [PMID 14734786].
- Found in complexes with one another: FZD6, WNT10A [PMID 14734786].
- Found in complexes with one another: FZD6, WNT10B [PMID 14734786].
- Found in complexes with one another: FZD6, WNT11 [PMID 14734786].
- Found in complexes with one another: FZD6, WNT16 [PMID 14734786].
- Found in complexes with one another: FZD6, WNT2B [PMID 14734786].
- Found in complexes with one another: FZD6, WNT3 [PMID 14734786].
- Found in complexes with one another: FZD6, WNT3A [PMID 14734786].
- Found in complexes with one another: FZD6, WNT4 [PMID 14734786].
- Found in complexes with one another: FZD6, WNT5A [PMID 14734786].
- Found in complexes with one another: FZD6, WNT5B [PMID 14734786].
- Found in complexes with one another: FZD6, WNT6 [PMID 14734786].
- Found in complexes with one another: FZD6, WNT7A [PMID 14734786].
- Found in complexes with one another: FZD6, WNT7B [PMID 14734786].
- Found in complexes with one another: FZD6, WNT8A [PMID 14734786].
- Found in complexes with one another: FZD6, WNT8B [PMID 14734786].
- Found in complexes with one another: FZD6, WNT9A [PMID 14734786].
- Found in complexes with one another: FZD6, WNT9B [PMID 14734786].
- Found in complexes with one another: FSTL1, FZD7.
- Found in complexes with one another: FZD7, WNT1 [PMID 14734786].
- Found in complexes with one another: FZD7, WNT10A [PMID 14734786].
- Found in complexes with one another: FZD7, WNT10B [PMID 14734786].
- Found in complexes with one another: FZD7, WNT11 [PMID 14734786].
- Found in complexes with one another: FZD7, WNT16 [PMID 14734786].
- Found in complexes with one another: FZD7, WNT2 [PMID 14734786].
- Found in complexes with one another: FZD7, WNT3 [PMID 14734786].
- Found in complexes with one another: FZD7, WNT3A [PMID 14734786].
- Found in complexes with one another: FZD7, WNT4 [PMID 14734786].
- Found in complexes with one another: FZD7, WNT5A [PMID 14734786].
- Found in complexes with one another: FZD7, WNT5B [PMID 14734786].
- Found in complexes with one another: FZD7, WNT6 [PMID 14734786].
- Found in complexes with one another: FZD7, WNT7A [PMID 14734786].
- Found in complexes with one another: FZD7, WNT7B [PMID 14734786].
- Found in complexes with one another: FZD7, WNT8A [PMID 14734786].
- Found in complexes with one another: FZD7, WNT8B [PMID 14734786].
- Found in complexes with one another: FZD7, WNT9A [PMID 14734786].
- Found in complexes with one another: FZD7, WNT9B [PMID 14734786].
- Found in complexes with one another: FSTL1, FZD8.
- Found in complexes with one another: FZD8, WNT1 [PMID 14734786].
- Found in complexes with one another: FZD8, WNT10A [PMID 14734786].
- Found in complexes with one another: FZD8, WNT10B [PMID 14734786].
- Found in complexes with one another: FZD8, WNT11 [PMID 14734786].
- Found in complexes with one another: FZD8, WNT16 [PMID 14734786].
- Found in complexes with one another: FZD8, WNT2 [PMID 14734786].
- Found in complexes with one another: FZD8, WNT2B [PMID 14734786].
- Found in complexes with one another: FZD8, WNT3A [PMID 14734786].
- Found in complexes with one another: FZD8, WNT4 [PMID 14734786].
- Found in complexes with one another: FZD8, WNT5A [PMID 14734786].
- Found in complexes with one another: FZD8, WNT5B [PMID 14734786].
- Found in complexes with one another: FZD8, WNT6 [PMID 14734786].
- Found in complexes with one another: FZD8, WNT7A [PMID 14734786].
- Found in complexes with one another: FZD8, WNT7B [PMID 14734786].
- Found in complexes with one another: FZD8, WNT8A [PMID 14734786].
- Found in complexes with one another: FZD8, WNT8B [PMID 14734786].
- Found in complexes with one another: FZD8, WNT9A [PMID 14734786].
- Found in complexes with one another: FZD8, WNT9B [PMID 14734786].
- Found in complexes with one another: FSTL1, FZD9.
- Found in complexes with one another: FZD9, WNT1 [PMID 14734786].
- Found in complexes with one another: FZD9, WNT10A [PMID 14734786].
- Found in complexes with one another: FZD9, WNT10B [PMID 14734786].
- Found in complexes with one another: FZD9, WNT11 [PMID 14734786].
- Found in complexes with one another: FZD9, WNT16 [PMID 14734786].
- Found in complexes with one another: FZD9, WNT2 [PMID 14734786].
- Found in complexes with one another: FZD9, WNT2B [PMID 14734786].
- Found in complexes with one another: FZD9, WNT3 [PMID 14734786].
- Found in complexes with one another: FZD9, WNT4 [PMID 14734786].
- Found in complexes with one another: FZD9, WNT5A [PMID 14734786].
- Found in complexes with one another: FZD9, WNT5B [PMID 14734786].
- Found in complexes with one another: FZD9, WNT6 [PMID 14734786].
- Found in complexes with one another: FZD9, WNT7A [PMID 14734786].
- Found in complexes with one another: FZD9, WNT7B [PMID 14734786].
- Found in complexes with one another: FZD9, WNT8A [PMID 14734786].
- Found in complexes with one another: FZD9, WNT8B [PMID 14734786].
- Found in complexes with one another: FZD9, WNT9A [PMID 14734786].
- Found in complexes with one another: FZD9, WNT9B [PMID 14734786].
- Found in complexes with one another: ANKRD6, BTRC, CSNK1A1, GSK3B, PPP2R5E.
- Found in complexes with one another: BTRC, CSNK1A1L, PPP2CB.
- Found in complexes with one another: CSNK1A1, FBXW11, PPP2CA.
- Found in complexes with one another: CSNK1D, FBXW11, PPP2R5A.
- Found in complexes with one another: CSNK1E, FBXW11, PPP2R5B.
- Found in complexes with one another: CSNK1G2, FBXW11, PPP2R5C.
- Found in complexes with one another: CSNK1G3, FBXW11, PPP2R5D.
- Found in complexes with one another: CSNK1A1L, FBXW11, PPP2R5E.
- Found in complexes with one another: GNA11, GNB1, GNG10 [PMID 15004227, 25733868].
- Found in complexes with one another: GNA11, GNB2, GNG12 [PMID 25733868].
- Found in complexes with one another: GNA11, GNB3, GNG13 [PMID 25733868].
- Found in complexes with one another: GNA11, GNB4, GNG2 [PMID 25733868].
- Found in complexes with one another: GNA11, GNB1, GNG3 [PMID 25733868].
- Found in complexes with one another: GNA11, GNB1, GNG4 [PMID 25733868].
- Found in complexes with one another: GNA11, GNB1, GNG5 [PMID 25733868].
- Found in complexes with one another: GNA11, GNB1, GNG7 [PMID 25733868].
- Found in complexes with one another: GNA11, GNB1, GNG8 [PMID 25733868].
- Found in complexes with one another: GNA11, PLCB1.
- Found in complexes with one another: GNA11, PLCB2.
- Found in complexes with one another: GNA11, PLCB3.
- Found in complexes with one another: GNA11, PLCB4.
- Found in complexes with one another: GNA14, GNB1, GNG10.
- Found in complexes with one another: GNA14, GNB2, GNG12.
- Found in complexes with one another: GNA14, GNB3, GNG13.
- Found in complexes with one another: GNA14, GNB4, GNG2.
- Found in complexes with one another: GNA14, GNB2, GNG3 [PMID 25733868].
- Found in complexes with one another: GNA14, GNB2, GNG4 [PMID 25733868].
- Found in complexes with one another: GNA14, GNB2, GNG5 [PMID 25733868].
- Found in complexes with one another: GNA14, GNB2, GNG7 [PMID 25733868].
- Found in complexes with one another: GNA14, GNB2, GNG8 [PMID 25733868].
- Found in complexes with one another: GNA14, PLCB1.
- Found in complexes with one another: GNA14, PLCB2.
- Found in complexes with one another: GNA14, PLCB3.
- Found in complexes with one another: GNA14, PLCB4.
- Found in complexes with one another: GNA15, GNB1, GNG10.
- Found in complexes with one another: GNA15, GNB2, GNG12.
- Found in complexes with one another: GNA15, GNB3, GNG13.
- Found in complexes with one another: GNA15, GNB4, GNG2.
- Found in complexes with one another: GNA15, GNB3, GNG3 [PMID 25733868].
- Found in complexes with one another: GNA15, GNB3, GNG4 [PMID 25733868].
- Found in complexes with one another: GNA15, GNB3, GNG5 [PMID 25733868].
- Found in complexes with one another: GNA15, GNB3, GNG7 [PMID 25733868].
- Found in complexes with one another: GNA15, GNB3, GNG8 [PMID 25733868].
- Found in complexes with one another: GNA15, PLCB1.
- Found in complexes with one another: GNA15, PLCB2.
- Found in complexes with one another: GNA15, PLCB3.
- Found in complexes with one another: GNA15, PLCB4.
- Found in complexes with one another: GNAQ, GNB1, GNG10 [PMID 15004227].
- Found in complexes with one another: GNAQ, GNB2, GNG12.
- Found in complexes with one another: GNAQ, GNB3, GNG13 [PMID 14734786].
- Found in complexes with one another: GNAQ, GNB4, GNG2.
- Found in complexes with one another: GNAQ, GNB4, GNG3 [PMID 25733868].
- Found in complexes with one another: GNAQ, GNB4, GNG4 [PMID 25733868].
- Found in complexes with one another: GNAQ, GNB4, GNG5 [PMID 25733868].
- Found in complexes with one another: GNAQ, GNB4, GNG7 [PMID 25733868].
- Found in complexes with one another: GNAQ, GNB4, GNG8 [PMID 25733868].
- Found in complexes with one another: GNAQ, PLCB1.
- Found in complexes with one another: GNAQ, PLCB2.
- Found in complexes with one another: GNAQ, PLCB3.
- Found in complexes with one another: GNAQ, PLCB4.
- Found in complexes with one another: CSNK1A1L, PPP2CA.
- Found in complexes with one another: CSNK1D, PPP2CA.
- Found in complexes with one another: CSNK1E, PPP2CA.
- Found in complexes with one another: CSNK1G2, PPP2CA.
- Found in complexes with one another: CSNK1G3, PPP2CA.
- Found in complexes with one another: PPP2CA, SIAH2, TBL1X.
- Found in complexes with one another: CSNK1A1, PPP2CB.
- Found in complexes with one another: CSNK1D, PPP2CB.
- Found in complexes with one another: CSNK1E, PPP2CB.
- Found in complexes with one another: CSNK1G2, PPP2CB.
- Found in complexes with one another: CSNK1G3, PPP2CB.
- Found in complexes with one another: PPP2CB, SIAH1, TBL1X.
- Found in complexes with one another: PPP2CB, SIAH2, TBL1XR1.
- Found in complexes with one another: PPP2CB, SIAH2, TBL1Y.
- Found in complexes with one another: CSNK1A1, PPP2R5A.
- Found in complexes with one another: CSNK1A1L, PPP2R5A.
- Found in complexes with one another: CSNK1E, PPP2R5A.
- Found in complexes with one another: CSNK1G2, PPP2R5A.
- Found in complexes with one another: CSNK1G3, PPP2R5A.
- Found in complexes with one another: PPP2R5A, SIAH1, TBL1X.
- Found in complexes with one another: PPP2R5A, SIAH2, TBL1XR1.
- Found in complexes with one another: PPP2R5A, TBL1Y.
- Found in complexes with one another: CSNK1A1, PPP2R5B.
- Found in complexes with one another: CSNK1A1L, PPP2R5B.
- Found in complexes with one another: CSNK1D, PPP2R5B.
- Found in complexes with one another: CSNK1G2, PPP2R5B.
- Found in complexes with one another: CSNK1G3, PPP2R5B.
- Found in complexes with one another: PPP2R5B, SIAH1, TBL1X.
- Found in complexes with one another: PPP2R5B, SIAH2, TBL1XR1.
- Found in complexes with one another: PPP2R5B, TBL1Y.
- Found in complexes with one another: CSNK1A1, PPP2R5C.
- Found in complexes with one another: CSNK1A1L, PPP2R5C.
- Found in complexes with one another: CSNK1D, PPP2R5C.
- Found in complexes with one another: CSNK1E, PPP2R5C.
- Found in complexes with one another: CSNK1G3, PPP2R5C.
- Found in complexes with one another: PPP2R5C, SIAH1, TBL1X.
- Found in complexes with one another: PPP2R5C, SIAH2, TBL1XR1.
- Found in complexes with one another: PPP2R5C, TBL1Y.
- Found in complexes with one another: CSNK1A1, PPP2R5D.
- Found in complexes with one another: CSNK1A1L, PPP2R5D.
- Found in complexes with one another: CSNK1D, PPP2R5D.
- Found in complexes with one another: CSNK1E, PPP2R5D.
- Found in complexes with one another: CSNK1G2, PPP2R5D.
- Found in complexes with one another: PPP2R5D, SIAH1, TBL1X.
- Found in complexes with one another: PPP2R5D, SIAH2, TBL1XR1.
- Found in complexes with one another: PPP2R5D, TBL1Y.
- Found in complexes with one another: CSNK1D, PPP2R5E.
- Found in complexes with one another: CSNK1E, PPP2R5E.
- Found in complexes with one another: CSNK1G2, PPP2R5E.
- Found in complexes with one another: CSNK1G3, PPP2R5E.
- Found in complexes with one another: PPP2R5E, SIAH2, TBL1XR1.
- Found in complexes with one another: PPP2R5E, TBL1Y.
- Found in complexes with one another: GNB1, GNG12 [PMID 25733868].
- Found in complexes with one another: GNB1, GNG13 [PMID 25733868].
- Found in complexes with one another: GNB1, GNG2 [PMID 7972043, 9238069, 10518015, 15782186, 16099817, 16221676 and 2 more].
- Found in complexes with one another: GNB2, GNG10 [PMID 25733868].
- Found in complexes with one another: GNB2, GNG13 [PMID 25733868].
- Found in complexes with one another: GNB2, GNG2 [PMID 25733868].
- Found in complexes with one another: GNB3, GNG10 [PMID 25733868].
- Found in complexes with one another: GNB3, GNG12 [PMID 25733868].
- Found in complexes with one another: GNB3, GNG2 [PMID 25733868].
- Found in complexes with one another: GNB4, GNG10 [PMID 25733868].
- Found in complexes with one another: GNB4, GNG12 [PMID 25733868].
- Found in complexes with one another: GNB4, GNG13 [PMID 25733868].
- Found in complexes with one another: SIAH1, TBL1XR1.
- Found in complexes with one another: ARR3, CSNK2A2, DACT1, DVL1.
- Found in complexes with one another: ARRB1, CSNK2A3, DACT1, DVL2.
- Found in complexes with one another: ARRB2, CSNK2B, DACT1, DVL3.
- Found in complexes with one another: CSNK2A2, DACT1, DVL1, SAG.
- Found in complexes with one another: ARRB1, CSNK2A2, DVL2.
- Found in complexes with one another: ARRB2, CSNK2A2, DVL3.
- Found in complexes with one another: ARR3, CSNK2A3, DVL1.
- Found in complexes with one another: ARRB2, CSNK2A3, DVL3.
- Found in complexes with one another: CSNK2A3, DVL2, SAG.
- Found in complexes with one another: ARR3, CSNK2B, DVL1.
- Found in complexes with one another: ARRB1, CSNK2B, DVL2.
- Found in complexes with one another: CSNK2B, DVL3, SAG.
- Found in complexes with one another: ARRB1, DVL1.
- Found in complexes with one another: ARRB2, DVL1.
- Found in complexes with one another: ARR3, DVL2.
- Found in complexes with one another: ARRB2, DVL2.
- Found in complexes with one another: ARR3, DVL3.
- Found in complexes with one another: ARRB1, DVL3.
- Found in complexes with one another: HDAC1, TLE1 [PMID 10559189, 11752591].
- Found in complexes with one another: HDAC1, TLE2 [PMID 11752591].
- Found in complexes with one another: HDAC1, TLE3 [PMID 11752591].
- Found in complexes with one another: HDAC1, TLE4 [PMID 11752591].
- Found in complexes with one another: HDAC1, TLE6.
- Found in complexes with one another: HDAC2, TLE1 [PMID 11752591].
- Found in complexes with one another: HDAC2, TLE2 [PMID 11752591].
- Found in complexes with one another: HDAC2, TLE3 [PMID 11752591].
- Found in complexes with one another: HDAC2, TLE4 [PMID 11752591].
- Found in complexes with one another: HDAC2, TLE6.
- Found in complexes with one another: HDAC3, TLE1 [PMID 11752591].
- Found in complexes with one another: HDAC3, TLE2 [PMID 11752591].
- Found in complexes with one another: HDAC3, TLE3 [PMID 11752591].
- Found in complexes with one another: HDAC3, TLE4 [PMID 11752591].
- Found in complexes with one another: HDAC3, TLE6.
- Found in complexes with one another: HDAC8, TLE1 [PMID 11752591].
- Found in complexes with one another: HDAC8, TLE2 [PMID 11752591].
- Found in complexes with one another: HDAC8, TLE3 [PMID 11752591].
- Found in complexes with one another: HDAC8, TLE4 [PMID 11752591].
- Found in complexes with one another: HDAC8, TLE6.